Relations of Homo sapiens RNASE8 in Comparative Toxicogenomics Database, through Pathway Commons

RNASE8 is affected by 8-Br-cAMP [PMID 22079614]; aflatoxin B1 [PMID 27153756]; benzo[a]pyrene [PMID 27901495].